Text mining of the figure suggests these Homo sapiens genes: CXCL12, CXCR4, STAT3, CCL2, CCR2

Caption: Signaling pathways of radiation on TAMs. Radiation increases the level of CXCL12 which then binds to CXCR4, a kind of G-protein-coupled receptor (GPCR). Similarly, CCL2 and its receptor, CCR2 are also activated by radiation. Next, the receptor undergoes a second conformational change that activates the intracellular trimeric G protein by the dissociation of Gα subunit from the Gβ/Gγ dimer. Then, the phosphatidylinositide 3-kinases (PI3Ks) can be activated by both Gβ/γ and Gα subunits. PI3Ks regulate gene transcription, migration, and adhesion of TAMs by the phosphorylation of AKT and of several focal adhesion components. In addition, Gα subunit also activates the Ras and Rac/Rho pathways, leading to the phosphorylation of ERK. Activated ERK can phosphorylate and regulate other cellular proteins, as well as translocate into the nucleus and phosphorylate and regulate transcription factors, leading to migration, proliferation, and cytokines expression of TAMs. Gβ/Gγ dimer also activates JAK/STAT signaling pathway to promote changes in cell morphology leading to chemotactic responses. Of note, CSF-1/CSF-1R activates all the three signaling pathways we discussed above. Parts of this figure were drawn with aid of Servier Medical Art (http://www.servier.com), licensed under a Creative Commons Attribution 3.0 Unported License
Paper: Radiotherapy combined with immunotherapy: the dawn of cancer treatment. Zengfu Zhang, et al. Signal Transduct Target Ther. 2022;7:258. PMC9338328, F5
Pathway figure: Radiotherapy combined with immunotherapy: the dawn of cancer treatment
